Pathway figure: Proposed model for the regulation of virulence gene expression by WTA biosynthesis in CA-MRSA
Paper: Modulation of MRSA virulence gene expression by the wall teichoic acid enzyme TarO. Yunfu Lu, et al. Nat Commun. 2023;14:1594. PMC10032271, F7
Automatic matches of the figure's words to Homo sapiens gene names (unchecked): CD5L, SFTPA1, SFTPA2, TGM1, FOLH1, SH2B1, FOLH1B, SGTB

Caption: The lines show the interaction between the players: arrows indicate activation or generation; solid line indicates a direct influence or direct connection; dotted line indicates the influence in an indirect manner. The agr regulatory molecule RNAIII inhibits Rot (Repressor of toxins) translation to derepress the expression of Rot-controlled genes, including tarH. WTA biosynthesis may affect the Und-P flux into the lipid II biosynthesis pathway, as both processes compete for the Und-P lipid carrier to initiate biosynthesis.
